# phosphogalactosamine/phosphoglucosamine mutase
KEGG ortholog K28126
EC: 5.4.2.13, 5.4.2.10

Reactions catalysed:
- alpha-D-Glucosamine 1-phosphate <=> D-Glucosamine 6-phosphate (R02060)
- D-Galactosamine 6-phosphate <=> alpha-D-Galactosamine 1-phosphate (R12221)

Pathways:
- Amino sugar and nucleotide sugar metabolism (map00520)
- Metabolic pathways (map01100)
- Biosynthesis of nucleotide sugars (map01250)

Modules:
- UDP-GlcNAc biosynthesis, prokaryotes, Fru-6P => UDP-GlcNAc (M00909)
- UDP-GalNAc biosynthesis, Fru-6P => UDP-GalNAc (M01002)

Functional classification:
- Enzymes > 5. Isomerases > 5.4  Intramolecular transferases > 5.4.2  Phosphotransferases (phosphomutases) > 5.4.2.10  phosphoglucosamine mutase
- Enzymes > 5. Isomerases > 5.4  Intramolecular transferases > 5.4.2  Phosphotransferases (phosphomutases) > 5.4.2.13  phosphogalactosamine mutase

Cross-references:
- COG: COG1109
- GO: 0008966

References:
- Dadashipour M et al. Identification of a Direct Biosynthetic Pathway for UDP-N-Acetylgalactosamine from Glucosamine-6-Phosphate in Thermophilic Crenarchaeon Sulfolobus tokodaii. J Bacteriol 200:e00048-18 (2018) doi:10.1128/JB.00048-18
